EC 1.1.1.45: L-gulonate 3-dehydrogenase (BRENDA)
Reaction: L-gulonate + NAD+ = 3-dehydro-L-gulonate + NADH + H+
Class: Oxidoreductases > Acting on the CH-OH group of donors > With NAD+ or NADP+ as acceptor
Synonyms: GDH, GuDH, L-3-aldonate dehydrogenase, L-3-aldonic dehydrogenase, L-3-hydroxyacid dehydrogenase, L-beta-hydroxy-acid-NAD-oxidoreductase, L-beta-hydroxyacid dehydrogenase, L-gulonate 3-dehydrogenase, L-gulonic acid dehydrogenase, More
KEGG pathways: Ascorbate and aldarate metabolism; Pentose and glucuronate interconversions
MetaCyc pathways: D-glucuronate degradation I

Protein:
- Bos taurus, Schwanniomyces occidentalis, Drosophila melanogaster, Oryctolagus cuniculus, Bubalus bubalis [Goode 1996, Dworsky 1964, Borack 1970, Borack 1974, Cannistraro 1979, Menotti-Raymond 1985, Asada 2008, Agrawal 2018]
- Japanese white rabbit; Oryctolagus cuniculus [Ishikura 2005]
- hog; Sus scrofa [Smiley 1961]
- rat; Rattus norvegicus [Goode 1996]
- sheep; Ovis aries [Koundakjian 1972]
- CRYL1 (P14755); Oryctolagus cuniculus [Asada 2010]

Reaction and mechanism:
- L-gulonate + NAD+ = 3-dehydro-L-gulonate + NADH + H+ (Cys125, Glu97, and Ser124 are putative coenzyme/substrate-binding residues, catalytic mechanism with induced-fit mechanism upon coenzyme binding and involving a network-based substrate recognition, overview); Oryctolagus cuniculus [Asada 2010]

Natural substrates and products:
- L-gulonate + NAD+ <=> 3-dehydro-L-gulonate + NADH + H+; Oryctolagus cuniculus [Asada 2010]
- L-gulonic acid + NAD+ -> 3-dehydro-L-gulonic acid + NADH + H+; Drosophila melanogaster [Borack 1970, Borack 1974, Cannistraro 1979, Menotti-Raymond 1985]
- L-gulonic acid + NAD+ -> 3-dehydro-L-gulonic acid + NADH + H+ (glucuronate-xylulose cycle); Rattus norvegicus, Bos taurus, Schwanniomyces occidentalis [Goode 1996, Dworsky 1964]
- L-gulonic acid + NAD+ <=> 3-dehydro-L-gulonic acid + NADH + H+ (glucuronate-xylulose cycle); Sus scrofa [Smiley 1961]

Substrates and products:
- active site structure and substrate recognition, importance of the dimeric state of the enzyme, overview; Oryctolagus cuniculus [Asada 2010]
- no substrates are: DL-2-hydroxybutanoate, DL-4-hydroxybutanoate, 2-butanol, DL-3-hydroxypropionate, L-threonine; Drosophila melanogaster [Borack 1970]
- no substrates are: L-arabonic acid, D-glucuronate, D-mannuronate, l-iduronate, 6-phospho-D-gluconate, L-serine, L-threonine, beta-D-hydroxy acids, acetoacetyl-CoA, acetoacetyl-S-pantetheine; Sus scrofa [Smiley 1961]
- 2-keto-L-gulonate + NADH => 2,3-diketo-L-gulonate + NAD+; Sus scrofa [Smiley 1961]
- ? + NADP+ -> ? + NADPH; Oryctolagus cuniculus [Ishikura 2005]
- acetoacetate + NADH -> ? + NAD+; Oryctolagus cuniculus [Ishikura 2005]
- D-galactonic acid + NAD+ -> ?; Sus scrofa [Smiley 1961]
- D-gluconic acid + NAD+ -> ?; Sus scrofa, Schwanniomyces occidentalis [Smiley 1961, Dworsky 1964]
- D-lyxonic acid + NAD+ -> ?; Sus scrofa, Schwanniomyces occidentalis [Smiley 1961, Dworsky 1964]
- D-mannonic acid + NAD+ -> ?; Sus scrofa [Smiley 1961]
- D-talonic acid + NAD+ -> ?; Sus scrofa [Smiley 1961]
- D-xylonic acid + NAD+ -> ?; Sus scrofa [Smiley 1961]
- DL-3-hydroxybutanoate + NADH + H+ <=> acetoacetate + NAD+; Drosophila melanogaster [Cannistraro 1979]
- L-3-hydroxybutanoate + NADH -> acetoacetate + NAD+; Drosophila melanogaster [Cannistraro 1979]
- L-3-hydroxybutanoate + NADH <=> acetoacetate + NAD+; Sus scrofa, Drosophila melanogaster, Ovis aries [Smiley 1961, Borack 1970, Koundakjian 1972]
- L-3-hydroxybutyrate + ? -> ?; Oryctolagus cuniculus [Ishikura 2005]
- L-altronic acid + NAD+ -> ?; Sus scrofa [Smiley 1961]
- L-erythronic acid + NAD+ -> ?; Sus scrofa [Smiley 1961]
- L-gulonate + NAD+ -> 3-dehydro-L-gulonate + NADH + H+; Oryctolagus cuniculus [Ishikura 2005]
- L-gulonate + NAD+ <=> 3-dehydro-L-gulonate + NADH + H+ (NAD+ is preferred as cofactor); Oryctolagus cuniculus [Asada 2010]
- L-gulonate + NADP+ <=> 3-dehydro-L-gulonate + NADPH + H+ (NAD+ is preferred as cofactor); Oryctolagus cuniculus [Asada 2010]
- L-gulonic acid + NAD+ <=> 3-dehydro-L-gulonic acid + NADH + H+; Rattus norvegicus, Bos taurus, Drosophila melanogaster [Goode 1996, Borack 1970, Borack 1974, Cannistraro 1979, Menotti-Raymond 1985]
- L-gulonic acid + NAD+ <=> 3-dehydro-L-gulonic acid + NADH + H+ (stereospecificity for L-configuration of the beta-carbon hydroxyl group); Sus scrofa, Schwanniomyces occidentalis [Smiley 1961, Dworsky 1964]
- L-idonic acid + NAD+ -> ?; Sus scrofa, Schwanniomyces occidentalis [Smiley 1961, Dworsky 1964]
- L-ribonic acid + NAD+ -> ?; Sus scrofa [Smiley 1961]
- L-threonate + ? -> ?; Oryctolagus cuniculus [Ishikura 2005]
- L-threonic acid + NAD+ -> ?; Sus scrofa [Smiley 1961]

Cofactors:
- NAD+; Rattus norvegicus, Bos taurus, Sus scrofa, Schwanniomyces occidentalis, Drosophila melanogaster, Ovis aries [Goode 1996, Smiley 1961, Dworsky 1964, Borack 1970, Koundakjian 1972, Borack 1974, Cannistraro 1979, Menotti-Raymond 1985]
- NAD+ (cofactor binding mode, overview); Oryctolagus cuniculus [Asada 2010]
- NADH; Rattus norvegicus, Bos taurus, Sus scrofa, Drosophila melanogaster, Ovis aries, Oryctolagus cuniculus [Goode 1996, Smiley 1961, Borack 1970, Koundakjian 1972, Borack 1974, Cannistraro 1979, Menotti-Raymond 1985, Ishikura 2005]
- NADH (cofactor binding mode, overview); Oryctolagus cuniculus [Asada 2010]
- NADP+; Oryctolagus cuniculus [Ishikura 2005]
- NADP+ (10% activity of NAD+); Drosophila melanogaster [Cannistraro 1979]
- NADP+ (cofactor binding mode, overview); Oryctolagus cuniculus [Asada 2010]
- NADPH (cofactor binding mode, overview); Oryctolagus cuniculus [Asada 2010]

Metals and ions:
- no activation or inhibition Zn2+, Cd2+, Cu2+, Fe3+, Mn2+, Ni2+, Co3+, As3+; Sus scrofa [Smiley 1961]

Activators (+):
- cysteine (in mM-concentration, no activation of the reverse reaction); Sus scrofa [Smiley 1961]

Inhibitors (-):
- no inhibition by 20 mM D-glucose, 2 mM 2-keto-L-gulonate, 1 mM D-glucorunate or 6 mM ADP, ATP and AMP; no significant inhibition (less than 15%) by 1 mM L-ascorbate, monocarboxylic acids, or dicarboxylic acids; Oryctolagus cuniculus [Ishikura 2005]
- not inhibitory iodoacetate, ethylendiamine tetraacetate, 2,2'-bipyridine, 8-hydroxyquiniline, O-phenanthroline, diethyldithiocarbamate, thiamine pyrophosphate; Sus scrofa [Smiley 1961]
- acetoacetate (competitive inhibitor); Drosophila melanogaster [Cannistraro 1979]
- ascorbic acid (molecular dockings of ascorbate to gulonate-3-dehydrogenase indicated its binding near the co-factor binding site. Docking revealed that ascorbate binding could lead to steric clashes between ascorbate and the co-factor (NADH)); Bubalus bubalis [Agrawal 2018]
- Cibacron blue (competitive inhibition with respect to NAD+); Oryctolagus cuniculus [Ishikura 2005]
- iodoacetate; Schwanniomyces occidentalis [Dworsky 1964]
- malonate (reversible inhibition, IC50: 0.34 mM); Oryctolagus cuniculus [Ishikura 2005]
- malonic acid monoethyl ester (weak inhibition, IC50: 5.5 mM); Oryctolagus cuniculus [Ishikura 2005]
- NADH (competitive inhibitor); Drosophila melanogaster [Cannistraro 1979]
- p-chloromercuribenzoate; Schwanniomyces occidentalis [Dworsky 1964]
- p-chloromercuribenzoate (in both directions); Sus scrofa [Smiley 1961]
- p-chloromercuriphenylsulfonate (0.001 mM, complete inhibition); Oryctolagus cuniculus [Ishikura 2005]
- Phenylmercurinitrate; Schwanniomyces occidentalis [Dworsky 1964]

IC50:
- 0.34 mM for malonate (reversible inhibition, IC50: 0.34 mM); Oryctolagus cuniculus [Ishikura 2005]
- 5.5 mM for malonic acid monoethyl ester (weak inhibition, IC50: 5.5 mM); Oryctolagus cuniculus [Ishikura 2005]

KM:
- kinetic studies; Sus scrofa, Drosophila melanogaster [Smiley 1961, Borack 1970]
- no activity with 5-40 mM sugars or hydroxyacids like 2-keto-L-guluonate, 3-deoxyglucosone, xylitol, L-threitol, ascorbic acid, malic acid, L-threonine, L-glycerate, L-tartarate and L-lactate, or 50 mM ethyl and methyl esters of 3-hydroxybutyrate; Oryctolagus cuniculus [Ishikura 2005]
- 0.0005 mM for NADH (at pH 8.5, rabbit liver GDH); Oryctolagus cuniculus [Ishikura 2005]
- 0.0006 mM for NADH (at pH 8.5, recombinant rabbit GDH); Oryctolagus cuniculus [Ishikura 2005]
- 0.01 mM for NAD+ (at pH 8.5, recombinant rabbit GDH); Oryctolagus cuniculus [Ishikura 2005]
- 0.01 mM for NAD+ (wild-type enzyme, pH 7.0, 25°C); Oryctolagus cuniculus [Asada 2010]
- 0.011 mM for NAD+ (at pH 8.5, rabbit liver GDH); Oryctolagus cuniculus [Ishikura 2005]
- 0.018 mM for L-gulonate (with NAD+, wild-type enzyme, pH 7.0, 25°C); Oryctolagus cuniculus [Asada 2010]
- 0.028 mM for NAD+ (mutant enzyme Q41N, pH 7.0, 25°C); Oryctolagus cuniculus [Asada 2010]
- 0.04 mM for NAD+ (cosubstrate L-gulonate, pH 8.5); Sus scrofa [Smiley 1961]
- 0.054 mM for NAD+ (mutant enzyme E97Q, pH 7.0, 25°C); Oryctolagus cuniculus [Asada 2010]
- 0.09 mM for NAD+ (cosubstrate L-gulonate, pH 8.2); Drosophila melanogaster [Cannistraro 1979]
- 0.12 mM for NADP+ (mutant enzyme D36R/Q41N, pH 7.0, 25°C); Oryctolagus cuniculus [Asada 2010]
- 0.13 mM for NAD+ (cosubstrate L-gulonate, pH 8.2); Drosophila melanogaster [Cannistraro 1979]
- 0.18 mM for L-gulonate (at pH 8.5, recombinant rabbit GDH); Oryctolagus cuniculus [Ishikura 2005]
- 0.2 mM for NADP+ (mutant enzyme D36R, pH 7.0, 25°C); Oryctolagus cuniculus [Asada 2010]
- 0.21 mM for L-gulonate (at pH 8.5, rabbit liver GDH); Oryctolagus cuniculus [Ishikura 2005]
- 0.25 mM for L-gulonate (cofactor NAD+); Drosophila melanogaster [Borack 1970]
- 0.45 mM for beta-keto-L-gulonate (cofactor NADH, pH 6.3); Sus scrofa [Smiley 1961]
- 0.49 mM for L-gulonate (mutant enzyme E157Q, NAD+-linked activity); Oryctolagus cuniculus [Ishikura 2005]
- 0.67 mM for NADP+ (at pH 8.5, recombinant rabbit GDH); Oryctolagus cuniculus [Ishikura 2005]
- 0.67 mM for NADP+ (wild-type enzyme, pH 7.0, 25°C); Oryctolagus cuniculus [Asada 2010]
- 0.85 mM for L-gulonate (cofactor NAD+, pH 8.2); Drosophila melanogaster [Cannistraro 1979]
- 0.86 mM for NADP+ (mutant enzyme Q41N, pH 7.0, 25°C); Oryctolagus cuniculus [Asada 2010]
- 0.89 mM for NADP+ (at pH 8.5, rabbit liver GDH); Oryctolagus cuniculus [Ishikura 2005]
- 1.1 mM for NAD+ (cosubstrate L-gulonate, pH 7.5 and pH 8.5); Schwanniomyces occidentalis [Dworsky 1964]
- 1.2 mM for L-threonate (at pH 8.5, recombinant rabbit GDH); Oryctolagus cuniculus [Ishikura 2005]
- 1.3 mM for L-gulonate (with NAD+, mutant enzyme Q41N, pH 7.0, 25°C); Oryctolagus cuniculus [Asada 2010]
- 1.3 mM for NAD+ (mutant enzyme D36R, pH 7.0, 25°C); Oryctolagus cuniculus [Asada 2010]
- 1.6 mM for L-gulonate (with NAD+, mutant enzyme E97Q, pH 7.0, 25°C); Oryctolagus cuniculus [Asada 2010]
- 14 mM for L-gulonate (mutant enzyme D36R, NAD+-linked activity); Oryctolagus cuniculus [Ishikura 2005]
- 14 mM for L-gulonate (with NAD+, mutant enzyme D36R, pH 7.0, 25°C); Oryctolagus cuniculus [Asada 2010]
- 14 mM for L-gulonate (with NADP+, mutant enzyme Q41N, pH 7.0, 25°C); Oryctolagus cuniculus [Asada 2010]
- 14.9 mM for L-3-hydroxybutanoate (cofactor NAD+, pH 8.2); Drosophila melanogaster [Cannistraro 1979]
- 18 mM for L-gulonate (with NADP+, mutant enzyme D36R, pH 7.0, 25°C); Oryctolagus cuniculus [Asada 2010]
- 18.5 mM for L-gulonate (mutant enzyme D36R, NADP+-linked activity); Oryctolagus cuniculus [Ishikura 2005]
- 18.5 mM for L-gulonate (mutant enzyme E157Q, NADP+-linked activity); Oryctolagus cuniculus [Ishikura 2005]
- 19 mM for D-gluconate (cofactor NAD+, pH 8.5); Schwanniomyces occidentalis [Dworsky 1964]
- 2.2 mM for L-3-hydroxybutyrate (at pH 8.5, recombinant rabbit GDH); Oryctolagus cuniculus [Ishikura 2005]
- 2.3 mM for L-3-hydroxybutyrate (at pH 8.5, rabbit liver GDH); Oryctolagus cuniculus [Ishikura 2005]
- 2.4 mM for L-gulonate (with NADP+, wild-type enzyme, pH 7.0, 25°C); Oryctolagus cuniculus [Asada 2010]
- 2.6 mM for L-gulonate (with NADP+, mutant enzyme D36R/Q41N, pH 7.0, 25°C); Oryctolagus cuniculus [Asada 2010]
- 2.6 mM for NAD+ (mutant enzyme D36R/Q41N, pH 7.0, 25°C); Oryctolagus cuniculus [Asada 2010]
- 2.9 mM for L-threonate (at pH 8.5, rabbit liver GDH); Oryctolagus cuniculus [Ishikura 2005]
- 22.8 mM for L-3-hydroxybutanoate (cofactor NAD+); Drosophila melanogaster [Borack 1970]
- 3.3 mM for L-gulonate (with NAD+, mutant enzyme D36R/Q41N, pH 7.0, 25°C); Oryctolagus cuniculus [Asada 2010]
- 4.4 mM for L-gulonate (mutant enzyme S124A, NAD+-linked activity); Oryctolagus cuniculus [Ishikura 2005]
- 5.1 mM for L-gulonate (cofactor NAD+, pH 8.5); Sus scrofa [Smiley 1961]
- 5.3 mM for L-3-hydroxybutanoate; Sus scrofa [Smiley 1961]
- 5.3 mM for L-Idonate (cofactor NAD+, pH 8.5); Sus scrofa [Smiley 1961]
- 55 mM for L-gulonate (cofactor NAD+, pH 8.5); Schwanniomyces occidentalis [Dworsky 1964]
- 6.4 mM for acetoacetate (cofactor NADH, pH 6.3); Sus scrofa [Smiley 1961]
- 67 mM for L-gulonate (cofactor NAD+, pH 7.5); Schwanniomyces occidentalis [Dworsky 1964]
- 7.3 mM for 2,3-diketo-L-gulonate (cofactor NADH, pH 6.3); Sus scrofa [Smiley 1961]
- 8.3 mM for acetoacetate (at pH 8.5, rabbit liver GDH); Oryctolagus cuniculus [Ishikura 2005]
- 9.9 mM for acetoacetate (at pH 8.5, recombinant rabbit GDH); Oryctolagus cuniculus [Ishikura 2005]

kcat:
- 0.733 s-1 for DL-3-hydroxybutanoate; Drosophila melanogaster [Cannistraro 1979]
- 7.4 s-1 for L-gulonate; Drosophila melanogaster [Cannistraro 1979]

Specific activity:
- 0.011 µmol/min/mg (in the supernatant); Oryctolagus cuniculus [Ishikura 2005]
- 12 µmol/min/mg; Drosophila melanogaster [Borack 1970, Cannistraro 1979]
- 21 µmol/min/mg; Drosophila melanogaster [Menotti-Raymond 1985]
- 6.71 µmol/min/mg (after purification); Oryctolagus cuniculus [Ishikura 2005]
- 63.8 µmol/min/mg; Drosophila melanogaster [Menotti-Raymond 1985]

Function:
- metabolism (crucial enzyme in the non-phosphorylated sugar metabolism or glucuronate-xylulose pathway); Bubalus bubalis [Agrawal 2018]
- physiological function (L-gulonate 3-dehydrogenase is a bifunctional dimeric protein that functions not only as an NAD+-dependent enzyme in the uronate cycle but also as a taxon-specific lambda-crystallin in rabbit lens); Oryctolagus cuniculus [Asada 2010]

Localisation:
- cytosol; Sus scrofa, Ovis aries, Oryctolagus cuniculus [Smiley 1961, Koundakjian 1972, Ishikura 2005]

Source tissue:
- brain; Drosophila melanogaster [Borack 1974]
- fat body; Drosophila melanogaster [Borack 1974]
- heart; Ovis aries [Koundakjian 1972]
- intestine; Drosophila melanogaster [Borack 1974]
- kidney; Sus scrofa, Ovis aries [Smiley 1961, Koundakjian 1972]
- lens; Rattus norvegicus, Bos taurus, Oryctolagus cuniculus [Goode 1996, Ishikura 2005, Asada 2010]
- liver; Ovis aries, Oryctolagus cuniculus [Koundakjian 1972, Ishikura 2005]
- malpighian tubule; Drosophila melanogaster [Borack 1974]
- rumen epithelium; Ovis aries [Koundakjian 1972]

Post-translational modification:
- no modification; Drosophila melanogaster [Menotti-Raymond 1985]

Variants:
- D36R (mutation leads to a switch in the favor of NADP(H) specificity, suggesting an important role of Asp36 in the coenzyme specificity); Oryctolagus cuniculus [Ishikura 2005]
- D36R (site-directed mutagenesis, the mutant shows reduced activity compared to the wild-type enzyme); Oryctolagus cuniculus [Asada 2010]
- D36R/Q41N (site-directed mutagenesis, the mutant shows reduced activity compared to the wild-type enzyme); Oryctolagus cuniculus [Asada 2010]
- E157Q (mutation produces no large kinetic alterations); Oryctolagus cuniculus [Ishikura 2005]
- E97Q (site-directed mutagenesis, the mutant shows reduced activity compared to the wild-type enzyme); Oryctolagus cuniculus [Asada 2010]
- H145Q (inactive enzyme form); Oryctolagus cuniculus [Ishikura 2005]
- N195D (inactive enzyme form); Oryctolagus cuniculus [Ishikura 2005]
- N196Q (inactive enzyme form); Oryctolagus cuniculus [Ishikura 2005]
- Q41N (site-directed mutagenesis, the mutant shows reduced activity compared to the wild-type enzyme); Oryctolagus cuniculus [Asada 2010]
- S124A (mutation decreases the catalytic efficiency 500 fold); Oryctolagus cuniculus [Ishikura 2005]

Subunits:
- the enzyme possesses two domains, the N-terminal domain with a Rossmann fold and the C-terminal domain with a helical fold. In the N-terminal domain of the NADH-bound structure exist 11 coenzyme-binding residues and two distinct side-chain conformers of coenzyme binding residue Ser124. Subunit dimerization is mediated by numerous intersubunit interactions, including 22 hydrogen bonds and 104 residue pairs of van der Waals interactions, of which those between two cognate C-terminal domains are predominant. Domain and subunit interface structures, structure comparison with the human enzyme, overview; Oryctolagus cuniculus [Asada 2010]
- dimer (2 * 35000); Oryctolagus cuniculus [Ishikura 2005]
- dimer (2 * 36000, recombinant enzyme, SDS-PAGE); Oryctolagus cuniculus [Asada 2010]
- dimer (alpha2, 2 * 33000-35000, SDS-PAGE); Drosophila melanogaster [Menotti-Raymond 1985]
- dimer (alphabeta, 1 * 23500 + 1 * 40000, SDS-PAGE); Drosophila melanogaster [Cannistraro 1979]
- monomer (X-ray diffraction, natural active protein is presumably a dimer 2 * 36000); Oryctolagus cuniculus [Asada 2008]

Molecular weight:
- 23500 Da (alphabeta, 1 * 23500 + 1 * 40000, SDS-PAGE); Drosophila melanogaster [Cannistraro 1979]
- 35000 Da (2 * 35000); Oryctolagus cuniculus [Ishikura 2005]
- 36000 Da (2 * 36000, recombinant enzyme, SDS-PAGE); Oryctolagus cuniculus [Asada 2010]
- 36000 Da (SDS-PAGE); Oryctolagus cuniculus [Ishikura 2005]
- 36000 Da (X-ray diffraction, natural active protein is presumably a dimer 2 * 36000); Oryctolagus cuniculus [Asada 2008]
- 40000 Da (alphabeta, 1 * 23500 + 1 * 40000, SDS-PAGE); Drosophila melanogaster [Cannistraro 1979]
- 60000-70000 Da (HPLC gel filtration); Rattus norvegicus, Bos taurus [Goode 1996]
- 63000 Da (sucrose density gradient centrifugation); Drosophila melanogaster [Borack 1970]
- 63500 Da (SDS-PAGE); Drosophila melanogaster [Cannistraro 1979]
- 66000-70000 Da (33000/unit in vitro, 35000/unit in vivo, SDS-PAGE); Drosophila melanogaster [Menotti-Raymond 1985]
- 70000 Da (gel filtration); Oryctolagus cuniculus [Ishikura 2005]

pH optimum:
- 6.3 (reduction of 3-dehydro-L-gulonic acid); Sus scrofa [Smiley 1961]
- 6.5; Oryctolagus cuniculus [Ishikura 2005]
- 7 (assay at); Oryctolagus cuniculus [Asada 2010]
- 8.2; Drosophila melanogaster [Borack 1970, Cannistraro 1979]
- 8.5; Sus scrofa [Smiley 1961]
- 9 (oxidation of L-gulonic acid); Schwanniomyces occidentalis [Dworsky 1964]

pH range:
- 4-8 (reduction of acetoacetate); Sus scrofa [Smiley 1961]
- 6.2-10 (oxidation of L-3-hydroxybutanoate); Sus scrofa [Smiley 1961]
- 7-10 (oxidation of 3-hydroxybutanoate); Drosophila melanogaster [Borack 1970]

Temperature optimum:
- 25 °C (assay at); Oryctolagus cuniculus [Asada 2010]

pI:
- 7.3; Oryctolagus cuniculus [Ishikura 2005]

Thermal stability:
- in solution instable, by addition of below mM of cyanide several days in the cold, minor effect through EDTA-addition; Schwanniomyces occidentalis [Dworsky 1964]

Stability:
- 3 M urea results in loss of activity of 83% in 7 min; Drosophila melanogaster [Cannistraro 1979]

Storage:
- -18°C, 0.05 M K2HPO4, several weeks, little loss of activity; Sus scrofa [Smiley 1961]

Crystal structure:
- purified recombinant enzyme in both apo form and NADH-bound holo form, X-ray diffraction structure determination and analysis at 1.70-1.85 A resolution; Oryctolagus cuniculus [Asada 2010]

Cloning:
- expressed in Escherichia coli; Oryctolagus cuniculus [Ishikura 2005]
- expression of wild-type and mutant enzymes in Escherichia coli strain BL21(DE3) cells; Oryctolagus cuniculus [Asada 2010]
- in Escherichia coli strain BL21(DE3); Oryctolagus cuniculus [Asada 2008]

Purification:
- 12%-52% yield; Drosophila melanogaster [Menotti-Raymond 1985]
- 67% yield; Schwanniomyces occidentalis [Dworsky 1964]
- ammonium sulfate fractionation, Sephadex G-100 column chromatography, Q-Sepharose column chromatography, Blue-Sepharose column chromatography, hydroxylapatite column chromatography; Oryctolagus cuniculus [Ishikura 2005]
- recombinant wild-type and mutant enzymes from Escherichia coli strain BL21(DE3) cells; Oryctolagus cuniculus [Asada 2010]

Application:
- medicine (role in an alternative pathway of the production of xylitol in the lens that causes cataracts in mammalian organisms); Rattus norvegicus, Bos taurus [Goode 1996]

Names used:
- the enzyme belongs to the GDH/lambdaCRY family; Oryctolagus cuniculus [Asada 2010]
- GDH; Oryctolagus cuniculus [Ishikura 2005, Asada 2008]
- GuDH; Bubalus bubalis [Agrawal 2018]
- L-gulonate 3-dehydrogenase; Oryctolagus cuniculus [Asada 2008]

References:
[Goode 1996] Goode, D.; Lewis, M.E.; Crabbe, M.J.C. Accumulation of xylitol in the mammalian lens is realted to glucoronate metabolism (1996), FEBS Lett., 395, 174-178.
[Smiley 1961] Smiley, J.D.; Ashwell, G. Purification and properties of beta-L-hydroxy acid dehydrogenase (1961), J. Biol. Chem., 236, 357-364.
[Dworsky 1964] Dworsky, P.; Hoffmann-Ostenhof, O. L-3-Aldonic acid dehydrogenase from Schwanniomyces occidentalis (1964), Acta Biochim. Pol., 9, 269-277.
[Borack 1970] Borack, L.I.; Sofer, W. Drosophila beta-L-hydroxy acid dehydrogenase (1970), J. Biol. Chem., 246, 5345-5350.
[Koundakjian 1972] Koundakjian, P.P.; Snoswell, A.M. 3-Hydroxy acid dehydrogenases in Sheep tissues (1972), Biochem. J., 127, 449-452.
[Borack 1974] Borack, L.I. Organ distribution of Drosophila L-3-hydroxyacid: NAD oxidase (1974), Experientia, 30, 31.
[Cannistraro 1979] Cannistraro, V.J.; Borack, L.I.; Chase, T. Subunit structure and kinetic properties of L-beta-hydroxyacid dehydrogenase of Drosophila (1979), Biochim. Biophys. Acta, 569, 1-5.
[Menotti-Raymond 1985] Menotti-Raymond, M.; Sullivan, D.T. Further characterization of L-beta-hydroxyacid dehydrogenase from Drosophila (1985), Biochim. Biophys. Acta, 841, 15-21.
[Ishikura 2005] Ishikura, S.; Usami, N.; Araki, M.; Hara, A. Structural and functional characterization of rabbit and human L-gulonate 3-dehydrogenase (2005), J. Biochem., 137, 303-314.
[Asada 2008] Asada, Y.; Kuroishi, C.; Ukita, Y.; Sumii, R.; Endo, S.; Matsunaga, T.; Hara, A.; Kunishima, N. Crystallization and preliminary X-ray crystallographic analysis of rabbit L-gulonate 3-dehydrogenase (2008), Acta Crystallogr. Sect. F, 64, 228-230.
[Asada 2010] Asada, Y.; Kuroishi, C.; Ukita, Y.; Sumii, R.; Endo, S.; Matsunaga, T.; Hara, A.; Kunishima, N. Dimeric crystal structure of rabbit L-gulonate 3-dehydrogenase/lambda-crystallin: insights into the catalytic mechanism (2010), J. Mol. Biol., 401, 906-920.
[Agrawal 2018] Agrawal, N.; Hossain, M.S.; Skelton, A.A.; Muralidhar, K.; Kaushik, S. Unraveling the mechanism of L-gulonate-3-dehydrogenase inhibition by ascorbic acid insights from molecular modeling (2018), Comput. Biol. Chem., 77, 146-153 .